Organism: Mus musculus
Source: PhosphoSitePlus regulatory sites

Modified sites with a known effect (1):
- S365 phosphorylation: QHKPRRCsLASVELS | domain Neur_chan_memb | function: intracellular localization; activity, inhibited | PMID 25990637

Protein: Chrna7 (cholinergic receptor, nicotinic, alpha polypeptide 7)
Protein type: Channel, cation; Channel, ligand-gated; Membrane protein, integral; Membrane protein, multi-pass
UniProt: P49582
